MIR4322 (Homo sapiens): relations recorded in Comparative Toxicogenomics Database

MIR4322 is affected by valproic acid [PMID 29154799].